Scarlet fever
KEGG disease H01515
Also called: Scarlatina
Category: Bacterial infectious disease

Scarlet fever, also called scarlatina, is caused by Streptococcus pyogenes (GroupA Streptococcus, GAS). The important diagnostic signs of scarlet fever include fever, sore throat, rash and bright red tongue with a "strawberry" appearance. Scarlet fever can affect people of all ages, but it is usually attacking children under 10.

Pathogens
Streptococcus pyogenes

Drugs
Penicillin G procaine

Parent group
Streptococcal infection

Classification
Human diseases in ICD-11 classification > 01 Certain infectious or parasitic diseases > Certain staphylococcal or streptococcal diseases > 1B50  Scarlet fever
Genome-based classification of infectious diseases > Bacterial infections > Infections caused by Gram-positive bacteria

Cross-references
ICD-11: 1B50
MeSH: D012541
MedlinePlus: 000974

References
You YH et al. Molecular epidemiological characteristics of Streptococcus pyogenes strains involved in an outbreak of scarlet fever in China, 2011. Biomed Environ Sci 26:877-85 (2013) doi:10.3967/bes2013.016
